methyl 2-(3-ethyl-9-fluoro-7a-hydroxy-8-methoxy-1,2,3,4,6,7,7a,12,12a,12b-decahydroindolo(2,3-a)quinolizin-2-yl)-3-methoxyacrylate
Cavia porcellus, Comparative Toxicogenomics Database, MeSH C587452

Effects on cell and tissue processes:
- methyl 2-(3-ethyl-9-fluoro-7a-hydroxy-8-methoxy-1,2,3,4,6,7,7a,12,12a,12b-decahydroindolo(2,3-a)quinolizin-2-yl)-3-methoxyacrylate affects small intestine smooth muscle contraction, in Ileum (PMID 24345467)
